Succinylcholine
Macaca fascicularis, Comparative Toxicogenomics Database, MeSH D013390

Interactions in context:
- BCHE protein results in increased hydrolysis of Succinylcholine (PMID 4985882)
- Succinylcholine inhibits the reaction [BCHE protein results in increased hydrolysis of butyrylcholine] (PMID 4985882)
